# HSPA7
Organism: Homo sapiens
Identifier: P48741
Protein name: Putative heat shock 70 kDa protein 7

Regulation collected from pathway and interaction resources:
FOXP3 (Forkhead box protein P3) regulates transcription of HSPA7 [HTRIdb; PMID 20554955]
microRNAs without a cited paper, each targets the mRNA of HSPA7: hsa-miR-1-3p [miR2Disease]

Intercellular roles and location: intracellular